MNXR155578: Diacylglycerol Kinase(C20:4,C20:4)

Reaction: Diacylglycerol(plasmodium,C20:4,C20:4) (MNXM1092787) + ATP (MNXM3) = Phosphatidic acid(plasmodium,C20:4,C20:4) (MNXM1093607) + ADP (MNXM40333)
Not balanced or not checked.

The same reaction in each source database:
- BiGG DAGK_20_4_20_4 (Diacylglycerol Kinase(C20:4,C20:4)): ADP C10H12N5O10P2 + H+ + Phosphatidic acid(plasmodium,C20:4,C20:4) = ATP C10H12N5O13P3 + Diacylglycerol(plasmodium,C20:4,C20:4)
